Proposed platelet-endothelial cell adhesion molecule-1 (PECAM1) and Src signaling pathway activation in ARDS and in ventilator-induced lung injury
Lung Repair and Regeneration in ARDS. Jesús Villar, et al. Chest. 2019 Mar;155(3):587-594. PMC6435939, F1

Proposed platelet-endothelial cell adhesion molecule-1 (PECAM1) and Src signaling pathway activation in ARDS and in ventilator-induced lung injury. The combined effects of inflammatory mediators and repetitive opening and closing of alveoli during mechanical ventilation inflict shear stress on the endothelial cells of the pulmonary capillary blood vessels. The resultant mechanical force is transmitted through cytoskeletal elements to sites of cell-to-cell adhesion, where a transmembrane protein, known as PECAM1, responds by activating downstream signaling pathways, including those involving Src and signal transducer and activator of transcription-3 (STAT-3). The STAT-3 transcription factor may play a role in initiating the inflammatory response seen in ventilator-induced lung injury.

Text mining of the figure suggests these Homo sapiens genes: SRC, PECAM1, STAT3
